Mbl2 (MGI:MGI:96924)
GO-CAM causal activity model. Organism: Mus musculus.

Annotated activities:
- Mbl2 acts causally upstream of or within defense response to Gram-positive bacterium (input Staphylococcus aureus) [PMID 15148336]
- Mbl2 acts causally upstream of or within antibacterial innate immune response (input Staphylococcus aureus) [PMID 15148336]
- Mbl2 acts causally upstream of or within complement activation, lectin pathway [PMID 15148336]
- Mbl2 acts causally upstream of or within positive regulation of phagocytosis [PMID 15148336]
Other statements:
- Mbl2 (located in extracellular region (part of serum)) [PMID 15148336]